Oxidative phosphorylation in Yarrowia lipolytica
Subsystem of iYali, a genome-scale metabolic model of Yarrowia lipolytica. It holds 10 reactions and 27 genes.

reaction | equation | compartment | EC | gene rule | PMID
y000226: ATP synthase | ADP [mitochondrion] + 3 H+ [cytoplasm] + phosphate [mitochondrion] -> ATP [mitochondrion] + 2 H+ [mitochondrion] + H2O [mitochondrion] | several | 3.6.3.14 | NP_075432 and NP_075433 and NP_075437 and YALI0F03179g and YALI0F02893g and YALI0D22022g and YALI0D12584g and YALI0D11814g and YALI0B06831g and YALI0F04774g and YALI0B03982g and YALI0D17490g and YALI0F20306g and YALI0E32164g | 6223276, 10576729
y000568: inorganic diphosphatase | diphosphate + H2O -> H+ + 2 phosphate | cytoplasm | 3.6.1.1 | YALI0C11803g or YALI0F13541g | 8224193
y000569: inorganic diphosphatase | diphosphate + H2O -> H+ + 2 phosphate | mitochondrion | 3.6.1.1 | YALI0C11803g or YALI0F13541g | 1648084
y001021: succinate dehydrogenase (ubiquinone-6) | succinate + ubiquinone-6 <-> fumarate + ubiquinol-6 | mitochondrion | 1.3.5.1 | YALI0A14784g and YALI0D11374g and YALI0E29667g and YALI0D23397g | 9929002
y300029: NADH dehydrogenase (complex I) | 5 H+ [mitochondrion] + NADH [mitochondrion] + ubiquinone-6 [mitochondrion] -> 4 H+ [cytoplasm] + NAD [mitochondrion] + ubiquinol-6 [mitochondrion] | several | 1.6.5.3 | - | -
y000099: acetyl-CoA ACP transacylase | acetyl-CoA + ACP1 <-> acetyl-ACP + CoA | mitochondrion | - | (YALI0F30679g and YALI0A19096g and YALI0C19624g and YALI0D14850g) or (YALI0D24629g and YALI0F29975g and YALI0E18590g) | 15387819
y002142: B-ketoacyl-ACP synthase (acetoacetyl-ACP) | acetyl-ACP + carboxyacetyl-ACP + H+ -> CO2 + ACP1 + acetoacetyl-ACP | mitochondrion | 2.3.1.41 | (YALI0F30679g and YALI0D14850g) or (YALI0F30679g and YALI0D24629g) | 8412701
y000721: malonyl-CoA-ACP transacylase | malonyl-CoA + ACP1 <-> carboxyacetyl-ACP + CoA | mitochondrion | 2.3.1.39 | (YALI0F30679g and YALI0A19096g and YALI0C19624g and YALI0D14850g) or (YALI0D24629g and YALI0F29975g and YALI0E18590g) | 15387819
y002143: B-ketoacyl-ACP synthase (3-oxo-hexanoyl-ACP) | carboxyacetyl-ACP + H+ + butanoyl-ACP -> CO2 + ACP1 + 3-oxo-hexanoyl-ACP | mitochondrion | 2.3.1.41 | (YALI0F30679g and YALI0D14850g) or (YALI0F30679g and YALI0D24629g) | 8412701
y002144: B-ketoacyl-ACP synthase (3-oxo-octanoyl-ACP) | carboxyacetyl-ACP + H+ + hexanoyl-ACP -> CO2 + ACP1 + 3-oxo-octanoyl-ACP | mitochondrion | 2.3.1.41 | (YALI0F30679g and YALI0D14850g) or (YALI0F30679g and YALI0D24629g) | 8412701

Genes: YALI0F30679g, YALI0A19096g, YALI0C19624g, YALI0D14850g, YALI0D24629g, YALI0F29975g, YALI0E18590g, NP_075432, NP_075433, NP_075437, YALI0F03179g, YALI0F02893g, YALI0D22022g, YALI0D12584g, YALI0D11814g, YALI0B06831g, YALI0F04774g, YALI0B03982g, YALI0D17490g, YALI0F20306g, YALI0E32164g, YALI0C11803g, YALI0F13541g, YALI0A14784g, YALI0D11374g, YALI0E29667g, YALI0D23397g